Enzyme: Transferred to 1.1.1.312
EC 1.2.1.45
Class: Oxidoreductases > Acting on the aldehyde or oxo group of donors > With NAD+ or NADP+ as acceptor

Comment:
* Transferred entry: 4-carboxy-2-hydroxymuconate-6-semialdehyde dehydrogenase. Now EC 1.1.1.312, 2-hydroxy-4-carboxymuconate semialdehyde hemiacetal dehydrogenase.

History:
* EC 1.2.1.45 created 1978, deleted 2011
